TF network involved in salinity response

Organism: Oryza sativa
Source: Plant Reactome R-OSA-9766881

Part of: Response to salinity

To survive under salt-stress conditions, plants use a variety of mechanisms to mitigate the effect of stress by regulating gene expression. Interestingly, many published studies have shown the transcription factors of the NAC, ERF, and WRKY families play important roles in regulating plants' response to salt stress. Some TFs have a dual role in regulating salinity and drought responses (for example, SNAC1, OsDRAP1, and many others shown in this gene network). Here, we have included representative transcription factors highlighting the various mechanisms involved in salt stress tolerance and salt-stress-induced cell death.
SNAC1-overexpressing transgenic plants show drought resistance and tolerance to high salinity under field conditions (Hu et al., 2006). This observed tolerance is associated with increased stomatal closure and ABA sensitivity in SNAC1 transgenic plants. However, SNAC1-overexpressing transgenic plants do not exhibit a change in root architecture. Thus, drought tolerance mediated by SNAC1 involves preventing water loss by enhancing stomatal closure.
OsNAC3 positively regulates ABA response and salt tolerance (Zhang et al., 2021). Under normal growth conditions, OsNAC3 is predominantly expressed in the leaf sheath and shows the lowest expression in the stem and leaf. However, ABA and NaCl treatment induced OsNAC3 expression in roots. OsNAC3 knockout rice plants show decreased sensitivity to ABA but increased sensitivity to salt stress, while OsNAC3 overexpression showed the opposite effect. Loss of OsNAC3 induces Na+ accumulation in the shoots. OsNAC3 regulates ABA response and salt tolerance genes, such as OsHKT1;4, OsHKT1;5, OsLEA3–1, OsPM-1, OsPP2C68, and OsRAB-21. OsNAC is upregulated in OsDRAP1 overexpression lines, and its promoter has a binding site for OsDRAP1 (Wang et al., 2021).
SALT-RESPONSIVE ERF1 (SERF1) transcription factor is a positive regulator of both short-term and long-term salt and oxidative stress tolerance (Schmidt et al., 2013). SERF1 amplifies the reactive oxygen species-activated MAPK cascade signal during the initial phase of salt stress and it translates the salt-induced signal into an appropriate expressional response, resulting in salt tolerance (Schmidt et al., 2013).
OsDRAP1 (aka ERF48, OsERF48) is a drought-inducible transcriptional activator of the ERF family and acts as a positive regulator of salt tolerance. It is involved in regulating calmodulin-like protein, drought tolerance, and salt tolerance. Overexpression of OsDRAP1 improved drought and salt tolerance in rice by maintaining membrane integrity and enhancing the ROS-scavenging system (Wang et al., 2021).
In contrast, OsNAC2 acts as a negative regulator of salt tolerance. OsNAC2 promotes programmed cell death accompanied by the loss of plasma membrane integrity, nuclear DNA fragmentation, and changes to caspase-like activity (Mao et al., 2018).
Based on the published studies on rice (see a list of publications), we have synthesized this TF-TF gene regulatory network involved in the regulation of salinity response. The specific details, including citations of experimental evidence, are provided in a summary of each reaction.
Evidence (PubMed): 19048288, 34800972, 18236009, 22071266, 22353606, 18273684, 33664392, 22443345, 22685166, 23385589, 29588443, 24253199, 25754802, 29436050, 35522026, 16924117, 17888111, 32705427, 22042334, 26476017, 15276429, 20335401, 23800963, 28074873

Steps (the source gives no order; links and order are inferred where one step's product is used by another):

Step 1. Expression of OsNAC2
OsNAC2 protein localizes in the nucleus (evidence: experimental from OsNAC2–mGFP fusion protein) and acts as a negative regulator of drought and salinity tolerance. It is expressed in all tissues representing vegetative and reproductive stages of rice, including the embryo, the coleoptile, the radicle, the pulvinus, ligules, leaves, root, shoot, panicles, the palea and lemma, the anther, panicles, and the internode of the peduncle. Its high expression is observed in young leaves, root meristems, florescence meristem, young spikelets, sheath, the peduncle, and the inflorescence and low expression is observed in the flag leaf and internodes (Chen et al., 2015, Mao et al., 2007). It is strongly induced by ABA, drought, and high salt. OsNAC2 overexpression lines show lower resistance to high salt and drought conditions. Likewise, RNAi plants that inhibit OsNAC2 expression show enhanced tolerance to high salinity and drought stress at both the vegetative and flowering stages (Shen et al., 2017). The OsNAC2 overexpression lines show down-regulation of ABA-dependent stress-related genes, including several genes involved in the ABA and GA biosynthesis and signaling. OsNAC2 promotes programmed cell death accompanied by the loss of plasma membrane integrity, nuclear DNA fragmentation, and changes to caspase-like activity. In OsNAC2-knockdown transgenic rice plants, cell death was markedly decreased in response to severe salt stress (Mao et al., 2018).
Outputs: OsNAC2 (NAC4)
Location: nucleoplasm
Evidence (PubMed): 28074873, 25754802, 17888111, 29436050
Leads to: step 2

Step 2. Expression of PP2C 30
PP2C 30 (Protein phosphatase 2C 30) is located in the nucleus. It is expressed in the shoots, seeds, plant embryo, plant egg cell, leaf, endosperm at low level. Its expression in leaf is down-regulated in transgenic plants overexpressing OsNAC2 (PMID:28074873). It interacts with SAPK2, PYL5, PYL3, PYL9 and ABI5 in ABA sinalling pathways.
Outputs: PP2C30
Location: nucleoplasm
Inhibitors (-): OsNAC2 (NAC4)
Evidence (PubMed): 28074873

Step 3. Expression of SNAC1 in response to drought and salinity
The transcription of SNAC1 is upregulated by SERF1 transcription factor in response to salinity (Schmidt et al., 2013). SNAC1 is an ABA-dependent transcription factor upregulated in response to drought, high salinity, low temperature, and ABA. It shows a strong and localized expression in guard cells in response to drought. SNAC1-overexpressing transgenic plants show drought and salinity tolerance under field conditions (Hu et al., 2006). This observed tolerance is associated with increased stomatal closure and ABA sensitivity in SNAC1 transgenic plants. But, SNAC1-overexpressing transgenic plants do not exhibit a change in root architecture. Thus, drought tolerance mediated by SNAC1 involves preventing water loss by enhancing stomatal closure.
SNAC1-TF gene (NAC002) → SNAC1-TF (NAC002)
Location: nucleoplasm
Evidence (PubMed): 16924117, 23800963
Leads to: step 4, step 5

Step 4. Prevention of water loss and stomata closure in response to salinity
The transcription of SNAC1 is upregulated by SERF1 transcription factor in response to salinity (Schmidt et al., 2013). SNAC1 is an ABA-dependent transcription factor upregulated in response to drought, high salinity, low temperature, and ABA. It shows a strong and localized expression in guard cells in response to drought. SNAC1-overexpressing transgenic plants show drought and salinity tolerance under field conditions (Hu et al., 2006). This observed tolerance is associated with increased stomatal closure and ABA sensitivity in SNAC1 transgenic plants. But, SNAC1-overexpressing transgenic plants do not exhibit a change in root architecture. Thus, drought tolerance mediated by SNAC1 involves preventing water loss by enhancing stomatal closure.
Outputs: increased stomatal closure and prevention of water loss
Positive regulators: SNAC1-TF (NAC002) [nucleoplasm]
Evidence (PubMed): 16924117, 23800963

Step 5. Expression of NAC39 in response to drought and salinity
NAC39 expression is upregulated by SNAC1 in response to salinity
Outputs: NAC39 (Os03g0327100)
Location: nucleoplasm
Positive regulators: SNAC1-TF (NAC002)
Evidence (PubMed): 16924117, 23800963

Step 6. Expression of OsNAC3 in response to drought and salinity
OsNAC3 TF positively regulates ABA response and salt tolerance in rice (Zhang et al., 2021). OsNAC3 is nuclear localized TF(experimental evidence; Zhang et al., 2021). Under normal growth conditions, OsNAC3 is predominantly expressed in the leaf sheath and shows the lowest expression in the stem and leaf. However, ABA and NaCl treatment induced OsNAC3 expression in roots. OsNAC3 knockout rice plants show decreased sensitivity to ABA but increased sensitivity to salt stress, while OsNAC3 overexpression showed the opposite effect. Loss of OsNAC3 induces Na+ accumulation in the shoots. OsNAC3 regulates ABA response and salt tolerance genes, such as OsHKT1;4, OsHKT1;5, OsLEA3–1, OsPM-1, OsPP2C68, and OsRAB-21. OsNAC is upregulated in OsDRAP1 overexpression lines, and its promoter has a binding site for OsDRAP1 (Wang et al., 2021).
Outputs: OsNAC3 (NAC067)
Location: nucleoplasm
Positive regulators: ABA
Where:
  ABA = (+)-abscisate
Evidence (PubMed): 34800972, 33664392
Leads to: step 7

Step 7. Expression of OsOFP14
OsOFP14 or OsOFP21 (ovate family protein14 or 21) transcription repressor shows low expression in the leaves, roots, shoots, pre- and post-flowering panicles (Sakai et al., 2011; PMID: 22042334). However, Its transcription is upregulated by OsNAC3 in response to salinity (Zhang et al., 2021; PMID: 34800972). OsOFP14 is known to interact with GS9 (Grain Shape Gene on Chromosome 9) ad their interaction is modulated by OsGSK2 kinase, a key regulator of the brassinosteroids signaling pathway (Zhao et al., 2018; PMID: 29588443). GS9 is a transcriptional activator that regulates rice grain shape and appearance quality by altering cell division (Zhao et al., 2018; PMID: 29588443).
Outputs: OsOFP14 (Os05g0441400)
Location: nucleoplasm
Positive regulators: OsNAC3 (NAC067)
Evidence (PubMed): 34800972, 22042334, 29588443

Step 8. Expression of OsLEA17
OsLEA17/Oslea3-2 is expressed in the shoot, plant embryo, leaf, and endosperm. Its expression is upregulated in response to ABA, drought, and salinity. OsNAC2 is a repressor of OsLEA3 and has been shown to directly bind OsLEA3 promoter at −950bp~−1100bp (Shen et al., 2017). SERF1 is a positive regulator of OsLEA17 transcription (Schmidt et al., 2013).
Outputs: LEA17 ( OsLEA3-2)
Location: nucleoplasm
Evidence (PubMed): 28074873, 23800963

Step 9. Expression of OsSAPK1
OsSAP1 (stress-associated protein 1) is a zinc-finger domain containing transcription factor. It is a stress marker gene. The protein is located in the nucleus. Its expression is upregulated by ABA (Shen et al. 2017). Its expression is repressed by OsNAC2 ( as evidenced:up-regulated in OsNAC2 RNAi transgenic plants) (PMID:28074873; PMID: 22685166).
Outputs: SAPK1
Location: nucleoplasm
Evidence (PubMed): 28074873, 22685166

Step 10. Expression of OsbZIP46
OsbZIP46 is a transcription factor located in the nucleus that acts downstream of ABA. It is expressed in the roots, shoots, leaves, stems, panicles, and flowers. This transcription factor is a positive regulator of ABA signaling and drought tolerance. OsbZIP46 is phosphorylated by SAPK2, SAPK6, and SAPK9. This TF is expressed in root and down-regulated by OsNAC2 (PMID: 28074873).
Outputs: OsbZIP46
Location: nucleoplasm
Where:
  OsbZIP46: with phosphorylated residue
Evidence (PubMed): 28074873

Step 11. Expression of ASR5
ASR5 is a stress marker located in the nucleus, cytoplasm, and cytosol. It is involved in ABA response, salt exclusion, and stress tolerance. It is highly expressed in the stem and is minimally expressed in the leaf sheath, panicle, and roots. It is induced by GA, ABA, drought, salinity, cold stress, and ethylene. ASR5 is is downregulated in NAC2 overexpressing plants, and up-regulated in OsNAC2 RNAi line (Shen et al. 2017).
Outputs: ASR5
Location: nucleoplasm
Evidence (PubMed): 28074873

Step 12. Expression of DI19-6
ASR5 is a stress marker located in the nucleus, cytoplasm, and cytosol. It is involved in ABA response, salt exclusion, and stress tolerance. It is highly expressed in the stem and is minimally expressed in the leaf sheath, panicle, and roots. It is induced by GA, ABA, drought, salinity, cold stress, and ethylene. ASR5 is is downregulated in NAC2 overexpressing plants, and up-regulated in OsNAC2 RNAi line (Shen et al. 2017).
Outputs: DI19-6
Location: nucleoplasm

Step 13. Expression of DREB1A
ASR5 is a stress marker located in the nucleus, cytoplasm, and cytosol. It is involved in ABA response, salt exclusion, and stress tolerance. It is highly expressed in the stem and is minimally expressed in the leaf sheath, panicle, and roots. It is induced by GA, ABA, drought, salinity, cold stress, and ethylene. ASR5 is is downregulated in NAC2 overexpressing plants, and up-regulated in OsNAC2 RNAi line (Shen et al. 2017).
Outputs: DREB1A
Location: nucleoplasm

Step 14. Expression of DREB1C
DREB1C transcription factor is induced in response to drought and salt stress. It is downregulated by OsNAC2 (Shen et al., 2017). Its expression is up-regulated in the OsDRAP1 OE-7 line compared to wildtype under salt stress conditions (Wang et al., 2021).
Outputs: DREB1C
Location: nucleoplasm
Evidence (PubMed): 33664392, 28074873

Step 15. Expression of DREB1G
DREB1G transcrription factor is expressed in the root, plant egg cell, and leaf at a low level. It is induced in response to salinity and drought. It is downregulated by OsNAC2 (PMID:28074873).
Outputs: DREB1G
Location: nucleoplasm
Evidence (PubMed): 28074873

Step 16. Expression of DREB2B
DREB2B transcription factor, located in the nucleus, is induced by salt stress, drought, cold, and heat shock (PMID: 20049613). Moderate expression is observed in the shoot, seed, root, leaf, endosperm, and plant egg cell and plant embryo. It is downregulated by OsNAC2 (PMID: 28074873).
Outputs: DREB2B
Location: nucleoplasm
Evidence (PubMed): 28074873

Step 17. Expression of LEA19
LEA19 expression is induced by dehydration. Its expression in root is down-regulated in transgenic plants overexpressing OsNAC2 (PMID:28074873).
Outputs: LEA19
Location: nucleoplasm
Evidence (PubMed): 28074873

Step 18. Expression of MYB110
Myb110 transcription factor shows low expression in the shoots, roots, and leaves. Its expression in root is down-regulated in transgenic plants overexpressing OsNAC2 (PMID:28074873).
Outputs: OsMYB110 (Os10g0478300)
Location: nucleoplasm
Evidence (PubMed): 28074873

Step 19. Expression of Os02g0831300
Os02g0831300 protein is located in the nucleus. Its expression in leaf is down-regulated in transgenic plants overexpressing OsNAC2 (PMID:28074873).
Outputs: Os02g0831300
Location: nucleoplasm
Evidence (PubMed): 28074873

Step 20. Expression of OsSAP1
SAP1 expression is up-regulated in OsNAC2 RNAi transgenic plants, thus it is likely to be repressed by OsNAC2 (PMID:28074873).
Outputs: OsSAP1
Location: nucleoplasm
Evidence (PubMed): 28074873

Step 21. Expression of OsWRKY116
WRKY116 transcription is expressed in root and down-regulated by OsNAC2(PMID: 28074873).
Outputs: OsWRKY116 (Os01g0820700)
Location: nucleoplasm
Evidence (PubMed): 28074873

Step 22. Expression of OsWRKY17
OsWRKY17 is a transcription factor located in the nucleus. It is expressed at a low level in the roots, shoots, and seeds. It is induced in response to cold stress, drought, and salinity. It is downregulated by OsNAC2 (PMID: 28074873). It interacts with DREB1G and SL1.
Outputs: OsWRKY17 (Os01g0972800)
Location: nucleoplasm
Evidence (PubMed): 28074873

Step 23. Expression of OsWRKY21
The WRKY21 transcription factor shows low expression in the root, plant embryo, egg cell and endosperm and high expression in leaf. It is induced in response to salinity, drought and cold stress. Its expression in leaf is down-regulated by OsNAC2 (PMID:28074873). It interacts with AREB1 and HOX12.
Outputs: WRKY21 (Os01g0821600)
Location: nucleoplasm
Evidence (PubMed): 28074873

Step 24. Expression of OsWRKY42
OsWRKY42 transcription factor shows low expression in the shoot, seed, pollen sperm cell, leaf, and vegetative cell. It is induced in response to drought, cold stress, and salinity. Its expression in leaf is down-regulated in leaf by OsNAC2 (PMID:28074873). It interacts with SAPK3 and HDR1. OsWRKY42 negatively regulates Jasmonic acid induced genes.
Outputs: WRKY42 (Os02g0462800)
Location: nucleoplasm
Evidence (PubMed): 28074873

Step 25. Expression of OsWRKY8
OsWRKY8 transcription factor expression in leaf and root is down-regulated in transgenic plants overexpressing OsNAC2 (PMID:28074873).
Outputs: WRKY8 (Os05g0583000)
Location: nucleoplasm
Evidence (PubMed): 28074873

Step 26. Expression of OsbZIP72
OsbZIP72 Transcription Factor is a positive regulator of ABA response and drought tolerance in rice. OsbZIP72 is expressed moderately in the shoot, seed, root, leaf, plant egg cell, and plant embryo and its expession is induced in response to ABA and drought stress.Transgenic rice overexpressing OsbZIP72 show a hypersensitivity to ABA, upregulation of ABA response gene such as LEAs, and an enhanced ability of drought tolerance (PMID: 19048288). OsNAC2 RNAi lines show enhanced expression of OsbZIP72 and thus, it is down-regulated by OsNAC2 (PMID: 28074873). It interacts with SAPK8 and SAPK9.
Outputs: OsbZIP72 (Os09g0456200) {phosphorylated residue}
Location: nucleoplasm
Evidence (PubMed): 19048288, 28074873

Step 27. Expression of OsDREB2A
OsDREB2A transcription factor is a positive regulator of drought and salt tolerance. Induced over-expression of OsDREB2A improves drought tolerance in rice. SERF1 Is a direct transcriptional regulator of OsDREB2A gene, as it has been shown to binds to the promoter of this gene (Schmidt et al., 2013). In SERF1 overexpression plants under salt stress after 3 h show upregulation of OsDREB2A, whereas, in serf1 mutant plant the expression of OsDREB2A is not induced by salt.
Outputs: DREB2A
Location: nucleoplasm
Evidence (PubMed): 23800963

Step 28. Expression of MPK5
MAPK5 is a kinase Involved in disease resistance and abiotic stress tolerance signaling pathways. It acts as a positive regulator of drought, salt and cold tolerance. SERF1 Is a direct transcriptional regulator of MAPK5 gene, as it has been shown to binds to the promoter of this gene. In turrn, SERF1 Is a Phosphorylation Target of MAPK5 (Schmidt et al., 2013; PMID: 23800963).
Outputs: MPK5
Location: nucleoplasm
Evidence (PubMed): 23800963

Step 29. Expression of MPK8
MAPK8 kinase expression is induced by heavy metals, abscisic acid (ABA) and infection with rice blast fungus (M.grisea) and down-regulated by high temperature and UV-C. SERF1 has a binding site in MPK8 promoter region. In comparision to wildtype plants, the serf1 mutant plants do not show induction of MPK8 in response to salt-stress. Thus, MPK8 gene expression is directly regulated by SERF1 TF (Schmidt et al., 2013).
Outputs: MPK8
Location: nucleoplasm
Evidence (PubMed): 23800963

Step 30. Expression of MPK15
MAPK15 kinase expression is induced by jasmonic acid (JA) and salinity. SERF1 has a binding site in MPK15 promoter region. In comparision to wildtype plants, the serf1 mutant plants do not show induction of MPK15 in response to salt-stress. Thus, MPK15 gene expression is directly regulated by SERF1 TF (Schmidt et al., 2013)
Outputs: MPK15
Location: nucleoplasm
Evidence (PubMed): 23800963

Step 31. Expression of ZFP179
ZFP179 transcription is positively regulated by SERF1 in response to salinity stress (Schmidt et al., 2013). In SERF1 overexpression plants, upregulation of ZFP179 was observed under salt stress after 30 min and/or 3 hours. Also, the ZFP179 promoter has been binding sites for SERF1 (Schmidt et al., 2013)
Outputs: ZFP179 (Os01g0839100)
Location: nucleoplasm
Evidence (PubMed): 23800963

Step 32. Expression of ZFP182
ZFP182 transcription is positively regulated by SERF1 in response to salinity stress (Schmidt et al., 2013). In SERF1 overexpression plants, upregulation of ZFP182 was observed under salt stress after 30 min and/or 3 h. Also, the ZFP182 promoter has been binding sites for SERF1 (Schmidt et al., 2013).
Outputs: ZFP182 (Os03g0820300)
Location: nucleoplasm
Evidence (PubMed): 23800963

Step 33. Expression of RH1
NRR repressor homolog 1 (RH1), encoded by Os05g0368000, is localized in the nucleus. its transcription is up-regulated by OsNAC3 in response to salinity. RH1 shows moderate expression in the shoot and post-flowering panicle and low expression in the leaf and seed (Zhang et al., 2021).
Outputs: RH1
Location: nucleoplasm
Evidence (PubMed): 34800972

Step 34. Expression of RH2
NRR repressor homolog 2 (RH2), encoded by Os01g0508500, is localized in the nucleus protein (Chern et al., 2012; PMID: 22353606). Its transcription is up-regulated by OsNAC3 in response to salinity (Zhang et al., 2021). RH2 show moderate expression in the shoot and low expression in the leaf, seed, and post-flowering panicle (PMID: 22042334). This genes lack gene symbol in RAP-DB and RH2 is from (Chern et al., 2012; PMID: 22353606).
Outputs: RH2
Location: nucleoplasm
Evidence (PubMed): 34800972, 22353606

Step 35. Expression of Os12g0169300 (OsGST-3)
OsGST-3, encoded by Os12g0169300, is a nucleus-localized glutathione S-transferase enzyme likely to catalyze the conjugation of reduced tripeptide glutathione (GSH) to electrophilic substrates and may play a role in mitigating the effect of salt stress (Wang et al., 2020). Its transcription is up-regulated by OsNAC3 in response to salinity (Zhang et al., 2021). It is also up-regulated in transgenic rice line OverExpressing OsSTAP1 (Wang et al., 2020). Thus, it is a likely target of both OsSTAP1 and OsNAC3.
Outputs: OsGST-3 (Os12g0169300)
Location: nucleoplasm
Evidence (PubMed): 34800972, 32705427

Step 36. Expression of OsERF096
OsERF096 (aka DERF12, OsDERF12, EREBP#116, OsERF36, OsAP2) transcription shows expression in the emerging inflorescences, endosperm, pistil, and the seed 5 days after pollination and moderate expression in the leaf (Davidson et al., 2012). It is up-regulated by OsNAC3 in response to salinity (Zhang et al., 2021). OsERF096 has been shown to negatively regulate cold stress tolerance. Specifically, it is a target of miR1320. And the miR1320-OsERF096 module negatively regulates cold tolerance by repressing the JA-mediated cold signaling pathway(Sun et al., 2022).
Outputs: OsERF096
Location: nucleoplasm
Evidence (PubMed): 34800972, 35522026, 22443345

Step 37. Expression of OsRPR1
OsRPR1 (rice probenazole-responsive 1 ), a nuclear localized protein (Khan and Komatsu, 2004) that plays important roles in response to abiotic and biotic stress. Its transcription is up-regulated by OsNAC3 in response to salinity (Zhang et al., 2021). OsRSR1 helps defend against membrane lipid peroxidation under salt stress. OsRSR1 positively regulates resistance to R. solani, the causative agent of sheath blight. Under normal growth conditions, It shows low expression in the leaves, roots, shoots, pre- and post-flowering panicles (Sakai et al., 2011).
Outputs: OsRPR1
Location: nucleoplasm
Evidence (PubMed): 34800972, 22042334, 15276429

Step 38. Expression of OsERF101 (OsRAP2.6)
OsERF101 (aka OsRAP2.6) is involved in regulation of drought stress response, and Innate immunity. It is up-regulated in transgenic rice line overExpressing OsSTAP1 (Wang et al., 2020). Thus, it is a likely target of the OsSTAP1.
Outputs: OsERF101 (Os04g0398000)
Location: nucleoplasm
Positive regulators: OsSTAP1 (Os03g0183000)
Evidence (PubMed): 32705427

Step 39. Expression of SNAC2 (OsNAC6)
Stress-Responsive NAC gene 2 (SNAC2), also known as OsNAC6 or ONAC048, is encoded by the Os01g0884300 gene; it was first identified from upland rice IRA109 (Oryza sativa L. ssp japonica) (Hu et al., 2008). SNAC2 expression is induced by drought, salinity, cold, wounding, and abscisic acid (ABA) treatment. The SNAC2-overexpressing plants showed enhanced cold and salt tolerance and higher sensitivity to ABA (Hu et al., 2008. SERF1 overexpression lines showed enhanced expression of  SNAC2 (Schmidt et al., 2013). its expression is upregulated in OsDRAP1 overexpression lines (Wang et al., 2021).
Outputs: SNAC2 (OsNAC6) (NAC048)
Location: nucleoplasm
Positive regulators: sodium chloride
Evidence (PubMed): 23800963, 18273684, 33664392

Step 40. Transcription of OsAP37 in response to salt stress
OsAP37 ( (ASPARTIC PROTEASE 37), is shown to be involved in the promotion of programmed tapetal cell death during male reproductive development in rice (Niu et al., 2013). Also, its expression is upregulated in SERF1 overexpression lines (Schmidt et al., 2013), suggesting its role in salinity response.
Outputs: AP37
Location: extracellular region
Positive regulators: SERF1 (Os05g0420300) [nucleoplasm]
Evidence (PubMed): 23385589, 23800963

Step 41. Expression of OsAB15
OsAB15, a bZIP transcription factor, is down-regulated by SERF1 (Schmidt et al., 2013). It is involved in stress response and ABA signal transduction. It may act as a negative regulator of the salt stress response ( Zou et al., 2008). It is involved in the regulation of pollen maturation. Together with PYL5, PP2C30, and SAPK2, it is part of an ABA signaling unit that modulates seed germination and early seedling growth (Kim et al., 2012).
Outputs: ABI5
Location: nucleoplasm
Evidence (PubMed): 18236009, 22071266, 23800963

Step 42. Expression of OsWRKY13
OsWRKY13 is a transcriptional repressor involved in regulation of abiotic and biotic stress signaling pathway . it is down-regulated by SERF1 (Schmidt et al., 2013).
Outputs: OsWRKY13 (Os01g0750100)
Location: nucleoplasm
Evidence (PubMed): 23800963

Step 43. Expression of ACA7
ACA7, Cation-transporting P-type ATPase, catalyzes the hydrolysis of ATP coupled with the translocation of calcium from the cytosol out of the cell, into the endoplasmic reticulum, or into organelles. It is down-regulated by SERF1 (Schmidt et al., 2013).
Outputs: ACA7 (ACA6)
Location: plasma membrane
Inhibitors (-): SERF1 (Os05g0420300) [nucleoplasm]
Evidence (PubMed): 23800963

Step 44. Transcription of OsNAC1/OMTN1 in response to salinity
OsNAC1 expression is up-regulated in the OsDRAP1 OE-7 line compared to wildtype under salt stress conditions (Wang et al., 2021).
Outputs: OSNAC1 (Os02g0579000)
Location: nucleoplasm
Evidence (PubMed): 33664392

Step 45. Transcription of OsNAC10 in response to salinity
OsNAC10 expression is up-regulated in the OsDRAP1 OE-7 line compared to wildtype under salt stress conditions (Wang et al., 2021).
Outputs: OsNAC10 (Os11g0126900)
Location: nucleoplasm
Evidence (PubMed): 33664392

Step 46. Transcription of ONAC131 in response to salinity
ONAC131 expression is up-regulated in the OsDRAP1 OE-7 line compared to wildtype under salt stress conditions (Wang et al., 2021).
Outputs: ONAC131
Location: nucleoplasm
Positive regulators: OsDRAP1 (aka ERF48, OsERF48) (Os08g0408500)
Evidence (PubMed): 33664392

Participating genes (48): ABI5, ACA6, AP37, ASR5, BZIP46, DI19-6, DREB1A, DREB1C, DREB1G, DREB2A, DREB2B, LEA17, LEA19, MPK15, MPK5, MPK8, NAC002, NAC048, NAC067, NAC4, Os01g0750100, Os01g0820700, Os01g0821600, Os01g0839100, Os01g0972800, Os02g0462800, Os02g0579000, Os02g0831300, Os03g0183000, Os03g0327100, Os03g0820300, Os04g0398000, Os05g0420300, Os05g0441400, Os05g0583000, Os08g0408500, Os09g0456200, Os10g0478300, Os11g0126900, Os12g0169300, OsERF096, PP2C30, Q2QYD5, RH1, RH2, RPR1, SAP1, SAPK1